# References for The Frataxin (Frataxin) Family (TC 9.B.21)

Braymer, J.J. and R. Lill. (2017). Iron-Sulfur Cluster Biogenesis and Trafficking in Mitochondria. J. Biol. Chem. [Epub: Ahead of Print]
Buchensky, C., M. Sánchez, M. Carrillo, O. Palacios, M. Capdevila, J.M. Domínguez-Vera, M.V. Busi, S. Atrian, M.A. Pagani, and D.F. Gomez-Casati. (2017). Identification of two frataxin isoforms in Zea mays: Structural and functional studies. Biochimie. [Epub: Ahead of Print]
Chiang, S., Z. Kovacevic, S. Sahni, D.J. Lane, A.M. Merlot, D.S. Kalinowski, M.L. Huang, and D.R. Richardson. (2016). Frataxin and the molecular mechanism of mitochondrial iron-loading in Friedreich''s ataxia. Clin Sci (Lond) 130: 853-870.
Fantini, M., D. Malinverni, P. De Los Rios, and A. Pastore. (2017). New Techniques for Ancient Proteins: Direct Coupling Analysis Applied on Proteins Involved in Iron Sulfur Cluster Biogenesis. Front Mol Biosci 4: 40.
Han, T.H.L., J.M. Camadro, R. Santos, E. Lesuisse, J.M. El Hage Chahine, and N.T. Ha-Duong. (2017). Mechanisms of iron and copper-frataxin interactions. Metallomics. [Epub: Ahead of Print]
Karlberg, T., U. Schagerlöf, O. Gakh, S. Park, U. Ryde, M. Lindahl, K. Leath, E. Garman, G. Isaya, and S. Al-Karadaghi. (2006). The structures of frataxin oligomers reveal the mechanism for the delivery and detoxification of iron. Structure 14: 1535-1546.
Larsson N.-G. and R. Luft (1999). Revolution in mitochodrial medicine. FEBS lett. 455: 199-202.
Li, D.S., K. Ohshima, S. Tiralerspong, M.W. Bojanowski, M. Pandolfo (1999). Knock-out of the CyaY gene in Escherichia coli does not affect cellular iron content to sensitivity of oxidants. FEBS lett. 456: 13-16
Uchida, T., N. Kobayashi, S. Muneta, and K. Ishimori. (2017). The Iron Chaperone Protein CyaY from Vibrio cholerae Is a Heme-Binding Protein. Biochemistry 56: 2425-2434.